Organism: Homo sapiens

Receptors in cell-cell communication lists:
PTPRZ1 (Receptor-type tyrosine-protein phosphatase zeta): listed by Baccin 2019 (via LIANA), CellChatDB (via LIANA), CellChatDB v2, CellPhoneDB v5, CellTalkDB, Cellinker (via LIANA), ConnectomeDB2025, EMBRACE (via LIANA), HPMR (via LIANA), ICELLNET v2, LIANA consensus, LRdb, NicheNet v1, NicheNet v2, OmniPath ligrecextra, Pavlicev 2017, Qiao 2014, Ramilowski 2015, connectomeDB2020, iTALK; [this ligand] signalling; secreted signaling; Signaling by Pleiotrophin; ligand-receptor; secreted ligand; literature supported; stimulation; PMID 28356350, 25620911, 25644401, 28569747, 10706604, 16814777, 10212223, 16713569
ALK (ALK tyrosine kinase receptor): listed by Baccin 2019 (via LIANA), CellChatDB (via LIANA), CellChatDB v2, CellPhoneDB (via LIANA), CellPhoneDB v5, CellTalkDB, Cellinker (via LIANA), ConnectomeDB2025, EMBRACE (via LIANA), ICELLNET v2, LIANA consensus, LRdb, NicheNet v1, NicheNet v2, OmniPath ligrecextra, Qiao 2014, Ramilowski 2015, connectomeDB2020, iTALK; [this ligand] signalling; secreted signaling; Signaling by Pleiotrophin; ligand-receptor; secreted ligand; literature supported; predicted; stimulation; PMID 28356350, 25620911, 11278720, 1848244, 23331499, 16713569
SDC3 (Syndecan-3): listed by Baccin 2019 (via LIANA), CellChatDB (via LIANA), CellChatDB v2, CellTalkDB, Cellinker (via LIANA), ConnectomeDB2025, EMBRACE (via LIANA), LIANA consensus, LRdb, NicheNet v1, NicheNet v2, OmniPath ligrecextra, Ramilowski 2015, connectomeDB2020, iTALK; [this ligand] signalling; secreted signaling; secreted ligand; inferred from the human pair; literature supported; predicted; stimulation; PMID 28356350, 25620911, 26198319, 32196115, 8175719, 11461706, 16713569
SDC1 (Syndecan-1): listed by Baccin 2019 (via LIANA), CellChatDB (via LIANA), CellChatDB v2, CellTalkDB, Cellinker (via LIANA), ConnectomeDB2025, EMBRACE (via LIANA), LIANA consensus, LRdb, NicheNet v1, NicheNet v2, OmniPath ligrecextra, Ramilowski 2015, iTALK; [this ligand] signalling; secreted signaling; inferred from the human pair; literature supported; predicted; PMID 28356350, 25620911, 15226297, 7592855, 8175719, 16713569
PTPRS (Receptor-type tyrosine-protein phosphatase S): listed by CellPhoneDB (via LIANA), CellTalkDB, Cellinker (via LIANA), EMBRACE (via LIANA), LIANA consensus, LRdb, NicheNet v1, NicheNet v2, OmniPath ligrecextra, Qiao 2014, Ramilowski 2015, connectomeDB2020, iTALK; secreted ligand; literature supported; predicted; PMID 16169070, 16713569
PLXNB2 (Plexin-B2): listed by CellPhoneDB (via LIANA), Cellinker (via LIANA), EMBRACE (via LIANA), LIANA consensus, LRdb, NicheNet v1, NicheNet v2, OmniPath ligrecextra, Qiao 2014, Ramilowski 2015, connectomeDB2020, iTALK; secreted ligand; literature supported; predicted; PMID 16169070, 16713569
PTPRB (Receptor-type tyrosine-protein phosphatase beta): listed by CellTalkDB, ConnectomeDB2025, EMBRACE (via LIANA), LIANA consensus, NicheNet v1, NicheNet v2, OmniPath ligrecextra, Pavlicev 2017, Ramilowski 2015, Raredon 2019, connectomeDB2020, iTALK; secreted ligand; inferred from the human pair; literature supported; NEGF; PMID 26198319, 22839765, 9660874, 16713569
CDH10 (Cadherin-10): listed by Baccin 2019 (via LIANA), Cellinker (via LIANA), EMBRACE (via LIANA), LIANA consensus, LRdb, NicheNet v1, NicheNet v2, OmniPath ligrecextra, Ramilowski 2015, iTALK; literature supported; predicted; PMID 16169070, 16713569
SDC2 (Syndecan-2): listed by CellChatDB (via LIANA), CellChatDB v2, Cellinker (via LIANA), ConnectomeDB2025, LIANA consensus, NicheNet v2; [this ligand] signalling; secreted signaling; PMID 28356350, 25620911, 39285301
SDC4 (Syndecan-4): listed by CellChatDB (via LIANA), CellChatDB v2, Cellinker (via LIANA), ConnectomeDB2025, LIANA consensus, NicheNet v2; [this ligand] signalling; secreted signaling; inferred from the human pair; PMID 28356350, 25620911, 15226297
ITGAV+ITGB3: listed by CellChatDB (via LIANA), CellChatDB v2, Cellinker (via LIANA), LIANA consensus; [this ligand] signalling; secreted signaling; PMID 28356350, 25620911
NCL: listed by CellChatDB (via LIANA), CellChatDB v2, Cellinker (via LIANA), LIANA consensus; [this ligand] signalling; secreted signaling; PMID 28356350, 25620911
ITGAV (Integrin alpha-V): listed by ConnectomeDB2025, NicheNet v2; PMID 19141530
ITGB3 (Integrin beta-3): listed by ConnectomeDB2025, NicheNet v2; PMID 19141530
MFRP (Membrane frizzled-related protein): listed by ConnectomeDB2025, ICELLNET v2; PMID 36178190
ROR1 (Inactive tyrosine-protein kinase transmembrane receptor ROR1): listed by ConnectomeDB2025, ICELLNET v2; PMID 36178190
ITGAM (Integrin alpha-M): listed by ConnectomeDB2025; PMID 28939773
ITGB2 (Integrin beta-2): listed by ConnectomeDB2025; PMID 28939773
KDR (Vascular endothelial growth factor receptor 2): listed by ConnectomeDB2025; PMID 32681389
KIAA0468: listed by Pavlicev 2017
NRP1 (Neuropilin-1): listed by ConnectomeDB2025; PMID 26408254
RACK1 (Small ribosomal subunit protein RACK1): listed by NicheNet v1; predicted
RNF167 (E3 ubiquitin-protein ligase RNF167): listed by ConnectomeDB2025; PMID 36178190
RYR1 (Ryanodine receptor 1): listed by NicheNet v1; predicted

Ligand: PTN
Protein name: Pleiotrophin